Pathway: betaine biosynthesis via choline pathway
Organism: Burkholderia thailandensis (strain ATCC 700388 / DSM 13276 / CCUG 48851 / CIP 106301 / E264)

Class: Amine and polyamine biosynthesis

Regulator: HTH-type transcriptional regulator BetI, gene betI (BTH_II1074), UniProt Q2T6C8
  Function: Repressor involved in the biosynthesis of the osmoprotectant glycine betaine. It represses transcription of the choline transporter BetT and the genes of BetAB involved in the synthesis of glycine betaine (By similarity).

Sub-pathway: betaine aldehyde from choline (cytochrome c reductase route)
Step 1 of 1: Oxygen-dependent choline dehydrogenase, gene betA (BTH_II1072), UniProt Q2T6D0, EC 1.1.99.1, 1.2.1.8
  choline + A = betaine aldehyde + AH2 [RHEA:17433]
  betaine aldehyde + NAD(+) + H2O = glycine betaine + NADH + 2 H(+) [RHEA:15305]
  Cofactors: FAD
  Evidence for the pathway: by sequence model
